Mmp3 (MGI:MGI:97010)
Organism: Mus musculus
Type: Gene Ontology causal activity model

Annotated activities:
- Mmp3 acts causally upstream of or within cellular response to amino acid stimulus (occurs in liver) [direct assay: PMID 20548288]
- Mmp3 acts causally upstream of or within regulation of cell migration [mutant phenotype: PMID 11869290]